Organism: Homo sapiens

Regulation collected from pathway and interaction resources:
[this gene product] ([this gene product]) activates [this gene product] [HINT, HPRD, HPRD-phos, Kinexus, PhosphoSite, SIGNOR, iPTMnet, phosphoELM; PMID 12101123, 17192257, 20562859, 23482567, 18669648, 18691976, 18767875, 19413330, 19651622, 20068231, 11864968, 14660563, 16079175, 21454704, 21642957]
NEK6 (Serine/threonine-protein kinase Nek6) acts on [this gene product] [HINT, HPRD, IntAct, Lit-BM-17, PhosphoPoint, SPIKE; PMID 12840024, 17353931, 20873783, 32707033, 33961781, 12101123, 26186194, 17145710]
CDK1 (Cyclin-dependent kinase 1) activates [this gene product] [PhosphoSite, REACH, SIGNOR, Sparser; PMID 26615533, 29250521, 33280275, 21642957]
NEK7 (Serine/threonine-protein kinase Nek7) acts on [this gene product] [HINT, HPRD, PhosphoPoint; PMID 12840024, 20562859, 32707033, 33961781]
PLK1 (Serine/threonine-protein kinase PLK1) activates [this gene product] [IntAct, Lit-BM-17, PhosphoSite, REACH, Reactome, SIGNOR, Sparser; PMID 21642957, 23226601, 26615533]
AR (Androgen receptor) regulates transcription of [this gene product] [HTRIdb; PMID 20610535]
Phosphorylation at Ser29 by [this gene product] [HPRD, KEA, PhosphoSite; PMID 17192257, 18691976]
Phosphorylation at Thr210 by PLK1 [PhosphoSite, REACH, Reactome, SIGNOR, Sparser; PMID 23226601, 26615533, 21642957]; [this gene product] [HPRD, KEA, PhosphoSite, SIGNOR, phosphoELM; PMID 11864968, 14660563]; CDK1 [PhosphoSite, SIGNOR; PMID 21642957]
Phosphorylation at Ser332 by [this gene product] [HPRD, KEA, PhosphoSite, phosphoELM; PMID 17192257, 18691976]
Phosphorylation at Thr333 by [this gene product] [HPRD, KEA, PhosphoSite, phosphoELM; PMID 17192257, 18669648, 18767875, 19413330, 20068231]
Phosphorylation at Thr335 by [this gene product] [HPRD, KEA, PhosphoSite; PMID 17192257]
Phosphorylation at Thr358 by [this gene product] [HPRD, KEA, PhosphoSite, phosphoELM; PMID 17192257]
Phosphorylation at Ser735 by [this gene product] [HPRD, KEA, PhosphoSite; PMID 17192257, 18691976]
Phosphorylation at Ser868 by [this gene product] [HPRD, KEA, PhosphoSite, phosphoELM; PMID 17192257, 18669648, 18691976, 19651622, 20068231]
Phosphorylation at Thr886 by [this gene product] [HPRD, KEA, PhosphoSite; PMID 17192257, 18691976]
Phosphorylation at Ser944 by [this gene product] [HPRD, PhosphoSite, RLIMS-P, SIGNOR; PMID 21454704, 23482567]
Binding partners, no direction known: DYNLL1 [HINT, IntAct, LMPID; PMID 20562859, 23482567, 25852190, 26496610, 33961781, 35271311, 21533121]; DYNLL2 [HINT, LMPID; PMID 33961781, 35271311, 21533121]; GABARAP [HINT, SPIKE; PMID 20562859, 31857374]; GABARAPL1 [SPIKE; PMID 20562859]; GABARAPL2 [HINT, IntAct, SPIKE; PMID 17353931, 20562859, 17145710]

Intercellular roles and location: intracellular, receptor

Target: NEK9
Identifier: Q8TD19
Protein name: Serine/threonine-protein kinase Nek9